Skeletal system morphogenesis enabled by wwtr1 Drer
Organism: Danio rerio
Type: Gene Ontology causal activity model
Gene products: wwtr1

Activities:
1. activity of wwtr1 [PMID 42207799]
   is causally upstream of or within embryonic skeletal system morphogenesis [PMID 42207799]